Reaction: Dermatan (MNXM507673) = Chondroitin (MNXM741366)
Not balanced or not checked.
Compounds:
- Dermatan (MNXM507673; seedM:cpd19014)
- Chondroitin (MNXM741366; seedM:cpd11670), C28H40N2O23*2, charge -2, SMILES [*]O[C@@H]1O[C@H](CO)[C@H](O)[C@H](O[C@@H]2O[C@H](C(=O)[O-])[C@@H](O[C@@H]3O[C@H](CO)[C@H](O)[C@H](O[C@@H]4O[C@H](C(=O)[O-])[C@@H](O[*])[C@H](O)[C@H]4O)[C@H]3NC(C)=O)[C@H](O)[C@H]2O)[C@H]1NC(C)=O

The same reaction in each source database:
- ModelSEED: Chondroitin = Dermatan

Names: Chondroitin-D-glucuronate 5-epimerase

Source identifiers: ModelSEED rxn39444
MetaNetX MNXR182958
